Kanosamine (cpd08991) in ModelSEED biochemistry

formula C6H14NO5, charge 1, mass 180.0; SMILES [NH3+][C@H]1[C@H](O)[C@@H](CO)OC(O)[C@@H]1O; InChIKey BQCCAEOLPYCBAE-CBPJZXOFSA-O

Synonyms: 3-Amino-3-deoxy-D-glucose; 3-amino-3-deoxy-D-glucopyranose; 3-amino-3-deoxy-D-glucose; 3-amino-3-deoxyglucose; 3-ammonio-3-deoxy-D-glucopyranose; D-Kanosamine; D-kanosamine; D-kanosamine(1+)

KEGG C12212; MetaCyc CPD-10224; ChEBI 72732

Formed in:
- H2O [inside] + ATP [inside] + Kanosamine [outside] => ADP [inside] + Phosphate [inside] + H+ [inside] + Kanosamine [inside] (rxn18367, EC 3.6.3.17)
- H2O + UDP-kanosamine => UDP + H+ + Kanosamine (rxn25679, EC 3.1.4.-)
- Kanosamine [outside] <=> Kanosamine [inside] (rxn29379)
- H+ [outside] + Kanosamine [outside] <=> H+ [inside] + Kanosamine [inside] (rxn29552)
- H2O + Kanosamine 6-phosphate => Phosphate + Kanosamine (rxn40318, EC 3.1.3.92)
Consumed in:
- Kanosamine => UDP-kanosamine (rxn04440)
- Kanosamine => Kanosamine 6-phosphate (rxn04441)
- ATP + Kanosamine <=> ADP + H+ + Kanosamine 6-phosphate (rxn39734, EC 2.7.1.179)